Regulated entity: CREB3L3
Type: protein
Organism: Homo sapiens
Identifier: Q68CJ9
Protein name: Cyclic AMP-responsive element-binding protein 3-like protein 3

Curated causal relations that act on it:
GSK3B (Glycogen synthase kinase-3 beta) down-regulates the activity of CREB3L3 by phosphorylation.
  Evidence (PMID 27507854; Homo sapiens): It is possible that phosphorylation of CREBH by GSK3beta leads to altered CREBH conformation with a resulting decreased affinity toward the COPII coated transport complex. Similarly, expression of dominant negative GSK3beta can rescue the decreased CREBH cleavage activity in the Bmal1 knockdown hepatocytes under the circadian clock (XREF_FIG), thus confirming that BMAL1 controls circadian regulated CREBH cleavage and activation through AKT and GSK3beta signaling in hepatocytes.